Automatic matches of the figure's words to Homo sapiens gene names (unchecked): PAEP

Caption: Lipid mobilization and photorespiration processes in the soybean cotyledon cell during functional transition. During the first stages of seedling development, when lipid mobilization is essential, lipase (1) catalyses the release of fatty acids (FA) from triacylglycerol (TAG) within the lipid bodies. The fatty acids produced are activated to acyl-CoA esters and enter the glyoxysome where the acyl-CoA molecules are broken down to acetyl-CoA via the β-oxidation spiral. The acetyl-CoA then serves as a substrate for the subsequent reactions of the glyoxylate cycle which is an adapted form of the respiratory tricarboxylic acid (TCA) cycle. Succinate is produced, transformed to malate in the mitochondrion and exported to the cytoplasm. Then, it is converted to carbohydrate which is translocated and used in the growing parts of the plant. Glyoxysomes and peroxisomes co-exist during the functional transition and eventually peroxisomes become abundant while glyoxysomes decrease in number. During the photorespiratory phase the phosphoglycolate produced in the chloroplast through the Calvin cycle is mobilized to the peroxisome in the form of glycolate where is oxidized to glyoxylate in a reaction that yields hydrogen peroxide. Glycine is finally synthesized and transferred to the mitochondrion, converted to serine and returned to the chloroplast in the form of glycerate after several metabolic reactions within the peroxisome. Peroxisomes are commonly large and abundant in photosynthetic tissues. 1 – Lipase; 2 – Malate dehydrogenase (MDH); 3 – Citrate synthase (CS); 4 – Aconitate hydratase (AH); 5 – Isocitrate lyase (ICL); 6 – Malate synthase (MS); A – Ribulose-bisphosphate caroboxylase (Rubisco); B – Glycolate oxidase; C – glutamate semialdehyde aminotransferase; D – Catalase; E – phosphoglycerate kinase.
Paper: Specific elements of the glyoxylate pathway play a significant role in the functional transition of the soybean cotyledon during seedling development. Delkin O Gonzalez, et al. BMC Genomics. 2007;8:468-468. PMC2234262, F5
Pathway figure: Lipid mobilization and photorespiration processes in the soybean cotyledon cell during functional transition
